Pathway: poly(ribitol phosphate) teichoic acid biosynthesis
Organism: Staphylococcus aureus (strain MSSA476)

Class: Cell wall biogenesis

Member: N-acetylglucosaminyldiphosphoundecaprenol N-acetyl-beta-D-mannosaminyltransferase, gene tarA (SAS0602), UniProt Q6GBJ4, EC 2.4.1.187
  UDP-N-acetyl-alpha-D-mannosamine + N-acetyl-alpha-D-glucosaminyl-di-trans,octa-cis-undecaprenyl diphosphate = N-acetyl-beta-D-mannosaminyl-(1->4)-N-acetyl-alpha-D-glucosaminyl di-trans,octa-cis-undecaprenyl diphosphate + UDP + H(+) [RHEA:16053]
  Function: Catalyzes the conversion of GlcNAc-PP-undecaprenol into ManNAc-GlcNAc-PP-undecaprenol, the first committed lipid intermediate in the de novo synthesis of teichoic acid.
  Evidence for the pathway: curator inference
Member: Ribitol-5-phosphate cytidylyltransferase 1, gene tarI1 (SAS0232), UniProt Q6GCL7, EC 2.7.7.40
  D-ribitol 5-phosphate + CTP + H(+) = CDP-L-ribitol + diphosphate [RHEA:12456]
  Function: Catalyzes the transfer of the cytidylyl group of CTP to D-ribitol 5-phosphate.
  Evidence for the pathway: by sequence model
Member: Ribitol-5-phosphate cytidylyltransferase 2, gene tarI2 (SAS0227), UniProt Q6GCM3, EC 2.7.7.40
  D-ribitol 5-phosphate + CTP + H(+) = CDP-L-ribitol + diphosphate [RHEA:12456]
  Evidence for the pathway: by sequence model
